Molecular mechanisms of dietary fat absorption within enterocytes
RECENT DISCOVERIES ON ABSORPTION OF DIETARY FAT: PRESENCE, SYNTHESIS, AND METABOLISM OF CYTOPLASMIC LIPID DROPLETS WITHIN ENTEROCYTES. Theresa D’Aquila, et al. Biochim Biophys Acta. ;1861(8 Pt A):730-747. PMC5503208, F2

(A) Molecular mechanisms of dietary fat absorption within enterocytes. Triacylglycerol (TAG) is hydrolyzed in the lumen of the gastrointestinal tract by lipases, generating fatty acids (FAs) and 2- monoacylglycerol (MAG). These digestive products are taken up by enterocytes. The FAs are primarily activated to fatty acyl-CoAs by acyl-CoA synthetase (ACS) activity and utilized for TAG re-synthesis through the acyl-CoA:monoacylglycerol acyltransferase (MGAT) pathway. The first step involves the synthesis of diacylglycerol (DAG) from 2-MAG and a fatty acyl-CoA by MGAT activity. The second, final step involves the synthesis of TAG from DAG and a fatty acyl-CoA by acyl-CoA:diacylglycerol acyltransferase (DGAT) activity. The synthesized TAG within ER membrane bilayer is trafficked towards either the cytoplasm for cytoplasmic lipid droplet (CLD) synthesis or the ER lumen for chylomicron (CM synthesis). (B) Mechanism and proteins involved in CM synthesis. CMs are made by a two-step pathway within the ER. The first step is the synthesis of primordial CMs, as neutral lipids are packaged on apolipoprotein B48 (ApoB48). The second step is the expansion of the CM core by adding neutral lipids from ApoB-free lumenal lipid droplets (LLDs). The activity of microsomal triglyceride transfer protein (MTP) is essential for the synthesis of primordial CMs and for CM growth in the ER lumen. Pre-CMs exit the ER and are transported to the Golgi for further processing via a prechylomicron transport vesicle (PCTV) containing a coat protein complex II (COPII). SAR1B, one of the core components of COPII complex, initiates PCTV budding from ER and directs PCTV to Golgi. CMs are eventually released from the basolateral side of the enterocyte by Golgi-derived secretory vesicles. (C) Mechanisms and proteins involved in enterocyte CLD synthesis and growth. The most accepted model of CLD synthesis is budding of excess TAG from the smooth ER membrane bilayer with specific proteins involved in the process. Multiple proteins are identified on CLDs and shown to mediate local CLD growth. Lysophosphatidylcholine acyltransferase 2 (LPCAT2) synthesizes phosphatidylcholine, MGAT2 synthesizes DAG, and ACSLs synthesize fatty acyl-CoAs, providing lipids substrates for CLD growth. PLINs stabilize CLD structure. Cell death inducing DFF45-like effector B (CIDEB), fat storage-inducing transmembrane protein 2 (FIT2) and ATLASTIN-1 are also shown to regulate CLD size. (D) Mechanisms and proteins involved in enterocyte CLD catabolism. Cytoplasmic lipolysis and lipophagy are two identified mechanisms of CLD catabolism. The lipases contributing to these two pathways are present in enterocytes. In cytoplasmic lipolysis, adipocyte triglyceride lipase (ATGL) (with its co-activator comparative gene identification-58 (CGI-58)), hormone sensitive lipase (HSL), and MAG lipase (MGL) sequentially cleave FAs from the glycerol backbone of TAG by hydrolyzing ester bonds. In lipophagy, CLDs are selectively targeted and sequestered within autophagosomes and then transported to the lysosome where they are hydrolyzed by lysosome acidic lipase (LAL). The FAs released from CLDs in enterocytes may serve as substrates for re-esterification of TAG, PL, and CE for secretion on lipoproteins or membrane synthesis, fatty acid oxidation (FAO), or serve roles as signaling molecules.

Possible Homo sapiens genes, matched automatically to the figure's text: FAS, MAG, ACSL3, ACSL5, LPCAT2, PLIN2, PLIN3, CIDEB
